A KEGG ortholog group

Pathways:
  Protein export (map03060)

This ortholog is signal peptidase complex subunit 2.
KEGG ortholog K12947
Symbol: SPCS2, SPC2
EC: 3.4.-.-

Genes in model organisms:
  Homo sapiens (human): SPCS2
  Mus musculus (house mouse): Spcs2
  Drosophila melanogaster (fruit fly): Spase25
  Caenorhabditis elegans (nematode): spcs-2
  Saccharomyces cerevisiae (budding yeast): SPC2
  Arabidopsis thaliana (thale cress): AT2G39960, AT4G04200
  Rattus norvegicus (rat): Spcs2
  Danio rerio (zebrafish): spcs2
  Oryza sativa japonica (Japanese rice): 4329702, 4335967

References:
  Mullins C et al. Structurally related Spc1p and Spc2p of yeast signal peptidase complex are functionally distinct. J Biol Chem 271:29094-9 (1996) PMID:8910564
